Ortholog: UDP-glucose/galactose:(glucosyl)LPS alpha-1,2-glucosyl/galactosyltransferase
KEGG ortholog K03276
Symbol: waaR, waaT, rfaJ
EC: 2.4.1.-

Reactions catalysed
UDP-glucose + Lipopolysaccharide <=> UDP + D-Glucosyllipopolysaccharide (R01994)

Pathways
Lipopolysaccharide biosynthesis (map00540)
Metabolic pathways (map01100)

Functional classification
KEGG Orthology (KO) > Brite Hierarchies > Protein families: metabolism > Lipopolysaccharide biosynthesis proteins
Lipopolysaccharide biosynthesis proteins > Core region

Genes in model organisms
Escherichia coli K-12 MG1655: waaJ

Cross-references
COG: COG1442
CAZy: GT8

References
Pradel E et al. Structures of the rfaB, rfaI, rfaJ, and rfaS genes of Escherichia coli K-12 and their roles in assembly of the lipopolysaccharide core. J Bacteriol 174:4736-45 (1992) PMID:1624461
Heinrichs DE et al. The assembly system for the outer core portion of R1- and R4-type lipopolysaccharides of Escherichia coli. The R1 core-specific beta-glucosyltransferase provides a novel attachment site for O-polysaccharides. J Biol Chem 273:29497-505 (1998) PMID:9792656
